MNXR199868: reaction in the MetaNetX namespace

Reaction: diphosphate (MNXM11) + an anthraniloyl-[AntG acyl-carrier protein] (MNXM1562705) + AMP (MNXM728294) = a holo [AntG acyl-carrier protein] (MNXM1562702) + anthranilate (MNXM188) + ATP (MNXM3)
Mass and charge balanced.
Compounds:
- diphosphate (MNXM11; chebi:33019), HO7P2, charge -3, SMILES [H]OP(=O)([O-])OP(=O)([O-])[O-]
- an anthraniloyl-[AntG acyl-carrier protein] (MNXM1562705; metacycM:Anthraniloyl-AntG), C21H30N4O9PS*2, charge -1, SMILES [*]N[C@@H](COP(=O)([O-])OCC(C)(C)[C@@H](O)C(=O)NCCC(=O)NCCSC(=O)C1=CC=CC=C1N)C([*])=O
- AMP (MNXM728294; chebi:456215), C10H12N5O7P, charge -2, SMILES NC1=NC=NC2=C1N=CN2[C@@H]1O[C@H](COP(=O)([O-])[O-])[C@@H](O)[C@H]1O
- a holo [AntG acyl-carrier protein] (MNXM1562702; metacycM:AntG-ACP), C14H25N3O8PS*2, charge -1, SMILES [*]N[C@@H](COP(=O)([O-])OCC(C)(C)[C@@H](O)C(=O)NCCC(=O)NCCS)C([*])=O
- anthranilate (MNXM188; chebi:16567), C7H6NO2, charge -1, SMILES NC1=C(C(=O)[O-])C=CC=C1
- ATP (MNXM3; chebi:30616), C10H12N5O13P3, charge -4, SMILES NC1=NC=NC2=C1N=CN2[C@@H]1O[C@H](COP(=O)([O-])OP(=O)([O-])OP(=O)([O-])[O-])[C@@H](O)[C@H]1O
EC numbers: 6.2.1

The same reaction in each source database:
- MetaCyc RXN-23195: anthranilate + a holo [AntG acyl-carrier protein] + ATP => an anthraniloyl-[AntG acyl-carrier protein] + diphosphate + AMP
